Possible Homo sapiens genes, matched automatically to the figure's text: TLR2, TNF, TIRAP, LBP, CD14, IRAK4, TLR4, TRAF6, CPO, TLR9, IRF3, TLR3

Caption: The enriched canonical pathway for toll-like receptor signaling at 48 hps with dsRNA. Pathway analysis using KEGG Mapper allowed us to identify the pathways that were differentially expressed between dsRNA-stimulated and non-stimulated LV-1 cells. Red and blue shading indicates increased and decreased expression, respectively, in dsRNA-stimulated LV-1 cells relative to the non-stimulated control cells. White and green shading indicates non-expression and non-differential expression, respectively. Solid and dashed lines represent direct and indirect interactions, respectively.
Paper: Dynamic Changes in Host Gene Expression following In Vitro Viral Mimic Stimulation in Crocodile Cells. Subir Sarker, et al. Front Immunol. 2017;8:1634. PMC5702629, Figure 5
Pathway figure: Enriched canonical pathway for toll-like receptor signaling at 48 hps with dsRNA
